Utilization of sucrose

Organism: Bacillus subtilis 168
Source: SubtiWiki functional category

Parent categories: Metabolism > Carbon metabolism > Utilization of specific carbon sources

Genes and their functions:
- fruC (BSU_06170): utilization of sucrose and glucitol
   product: fructokinase
   reaction: Fru Fru-6-P
- sacA (BSU_38040): utilization of sucrose
   product: phosphosucrase
   EC: 3.2.1.26
   reaction: Hydrolysis of terminal non-reducing beta-D-fructofuranoside residues in beta-D-fructofuranosides (according to UniProt)
- sacB (BSU_34450): utilization of sucrose, production of levan
   product: levansucrase
   EC: 2.4.1.10
   reaction: [6)-β-D-fructofuranosyl-(2→](n) α-D-glucopyranoside + sucrose => [6)-β-D-fructofuranosyl-(2→](n+1) α-D-glucopyranoside + D-glucose (according to UniProt)
   localization: secreted (according to Swiss-Prot), extracellular (signal peptide) [PMID 18957862]
- sacP (BSU_38050): sucrose uptake and phosphorylation, control of sacT activity
   product: sucrose-specific PTS permease, EIIBC component
   EC: 2.7.1.69
   localization: cell membrane (according to UniProt)
- sacT (BSU_38070): regulation of sucrose utilization
   product: transcriptional antiterminator
   reaction: binding to the mRNA of the sacP-sacA operon, causes transcription antitermination (in presence of sucrose and absence of glucose)
   modification: Phosphorylated and inactivated by sacP (EIIScr) (according to Swiss-Prot)
- sacX (BSU_38410): sucrose uptake and phosphorylation, control of sacY activity
   product: sucrose-specific PTS permease, EIIBC component
   EC: 2.7.1.69
   localization: cell membrane (according to UniProt)
- sacY (BSU_38420): regulation of sucrose utilization
   product: transcriptional antiterminator
   reaction: binding to the mRNA of sacB (sacB leader RNA) and the sacX-sacY operon (sacX leader RNA), causes transcription antitermination (in presence of sucrose)
